Organism: Listeria innocua serovar 6a (strain ATCC BAA-680 / CLIP 11262)

Sub-pathway: L-serine from 3-phospho-D-glycerate
Step 2 of 3: Phosphoserine aminotransferase, gene serC (lin2957), UniProt Q926T3, EC 2.6.1.52
  O-phospho-L-serine + 2-oxoglutarate = 3-phosphooxypyruvate + L-glutamate [RHEA:14329]
  4-(phosphooxy)-L-threonine + 2-oxoglutarate = (R)-3-hydroxy-2-oxo-4-phosphooxybutanoate + L-glutamate [RHEA:16573]
  Cofactors: pyridoxal 5'-phosphate
  Location: Cytoplasm
  Function: Catalyzes the reversible conversion of 3-phosphohydroxypyruvate to phosphoserine and of 3-hydroxy-2-oxo-4-phosphonooxybutanoate to phosphohydroxythreonine.
  Evidence for the pathway: by sequence model

Pathway: L-serine biosynthesis (amino-acid biosynthesis) in Listeria innocua serovar 6a (strain ATCC BAA-680 / CLIP 11262).
